LINC00592 (Homo sapiens): relations recorded in Comparative Toxicogenomics Database

LINC00592 is affected by Aflatoxin B2 alpha [PMID 30157460]; aflatoxin B1 [PMID 30157460]; benzo[a]pyrene [PMID 27901495]; benzo[e]pyrene [PMID 30157460]; bisphenol A [PMID 31601247]; methapyrilene [PMID 30157460]; nickel atom [PMID 24768652].